Nfkb2: innate immunity interactions
Curated in InnateDB. Organism: Mus musculus.

Atf7 interacts with Nfkb2 (physical association; Nfkb2 dna). chromatin immunoprecipitation assay, macrophage, peritoneal macrophage, PMID 26322480
Btrc interacts with Nfkb2 (physical association). anti bait coimmunoprecipitation, vascular associated smooth muscle cell, aorta, PMID 24115035
Cbx3 interacts with Nfkb2 (physical association; Nfkb2 dna). chromatin immunoprecipitation assay, macrophage, peritoneal macrophage, PMID 26322480
Chuk interacts with Nfkb2 (physical association). anti bait coimmunoprecipitation, vascular associated smooth muscle cell, aorta, PMID 24115035
Complex of 3 interactors (physical association). coimmunoprecipitation, fibroblast, embryonic fibroblast cell line, PMID 12709443
Complex of 3 interactors (physical association; Cr2 dna). chromatin immunoprecipitation assay, spleen, PMID 17513763; chromatin immunoprecipitation assay, b cell, spleen, PMID 17140663
Complex of 3 interactors (physical association; Cxcl13 dna). electrophoretic mobility supershift assay, PMID 15470505
Complex of 3 interactors (physical association; Fcer2a dna). chromatin immunoprecipitation assay, spleen, PMID 17513763; chromatin immunoprecipitation assay, b cell, spleen, PMID 17140663
Complex of 3 interactors (physical association; Myc dna). electrophoretic mobility supershift assay, mammary gland, PMID 16260626
Eed interacts with Nfkb2 (physical association). coimmunoprecipitation, stem cell, embryo, PMID 24457600; affinity chromatography technology, PMID 24457600
Il9 physically interacts with Nfkb2 (physical interaction; Il9 dna). electrophoretic mobility shift assay, mast cell, bone marrow, PMID 11254693
Nfkb2 interacts with Atf3 (physical association; Nfkb2 dna). chromatin immunoprecipitation assays, macrophage, bone marrow, PMID 19270711
Nfkb2 interacts with Bcl2 (physical association; Bcl2 dna). chromatin immunoprecipitation assays, B cell, spleen, PMID 16982684
Nfkb2 interacts with Ifnb1 (transcriptional regulation; Ifnb1 dna). chromatin immunoprecipitation assay, macrophage, bone marrow-derived macrophage, PMID 24656046
Nfkb2 interacts with Rela (physical association). coimmunoprecipitation, embryonic fibroblast cell line, PMID 18025196; affinity chromatography technology, PMID 18362156
Nfkb2 physically interacts with Il17ra (physical interaction; Il17ra dna). chromatin immunoprecipitation assays, T cell, thymocyte, PMID 16498412
Rel interacts with Nfkb2 (physical association; Nfkb2 dna). chromatin immunoprecipitation assays, macrophage, bone marrow, PMID 19270711
Rela physically interacts with Nfkb2 (physical interaction). coimmunoprecipitation, T cell, thymocyte, PMID 16498412; two hybrid, PMID 9405619; coimmunoprecipitation, embryonic fibroblast cell line, PMID 18550535; two hybrid, PMID 20211142; coimmunoprecipitation, PMID 16136188
Relb physically interacts with Nfkb2 (physical interaction). coimmunoprecipitation, fibroblast, embryonic fibroblast cell line, PMID 12657634; coimmunoprecipitation, fibroblast, embryonic fibroblast cell line, PMID 12709443; coimmunoprecipitation, embryonic fibroblast cell line, PMID 18321863; two hybrid, PMID 20211142
Skp2 interacts with Nfkb2 (physical association). chromatin immunoprecipitation assay, vascular associated smooth muscle cell, aorta, PMID 24115035